MNXR158093: Formation of Sulfochenodeoxycholate

Reaction: adenosine 3',5'-bisphosphate + Sulfochenodeoxycholate = 3'-phosphoadenylyl sulfate + H(+) + chenodeoxycholate
Mass and charge balanced.
Compounds:
- adenosine 3',5'-bisphosphate (MNXM1103458; chebi:58343), C10H11N5O10P2, charge -4, SMILES NC1=NC=NC2=C1N=CN2[C@@H]1O[C@H](COP(=O)([O-])[O-])[C@@H](OP(=O)([O-])[O-])[C@H]1O
- Sulfochenodeoxycholate (MNXM163000; biggM:HC02220), C24H40O7S, charge 0, SMILES C[C@H](CCC(=O)O)[C@H]1CC[C@H]2[C@@H]3C(O)C[C@@H]4C[C@H](OS(=O)(=O)O)CC[C@]4(C)[C@H]3CC[C@]12C
- 3'-phosphoadenylyl sulfate (MNXM1104555; chebi:58339), C10H11N5O13P2S, charge -4, SMILES NC1=NC=NC2=C1N=CN2[C@@H]1O[C@H](COP(=O)([O-])OS(=O)(=O)[O-])[C@@H](OP(=O)([O-])[O-])[C@H]1O
- H(+) (MNXM1; mnx:PROTON), H, charge 1, SMILES [H+]
- chenodeoxycholate (MNXM727182; chebi:36234), C24H39O4, charge -1, SMILES C[C@H](CCC(=O)[O-])[C@H]1CC[C@H]2[C@@H]3[C@H](O)C[C@@H]4C[C@H](O)CC[C@]4(C)[C@H]3CC[C@]12C

The same reaction in each source database:
- BiGG HC02220c (Formation of Sulfochenodeoxycholate): H+ + Adenosine 3',5'-bisphosphate + Sulfochenodeoxycholate = 3'-Phosphoadenylyl sulfate + Chenodeoxycholate
